RHEA:63568: beta-casomorphin-7 + H2O = beta-casomorphin-6 + L-isoleucine

Left side:
- beta-casomorphin-7 [β-casomorphin-7 (human)(1−)]: CHEBI:147390; formula C44H60N7O11, charge -1; SMILES CC[C@H](C)[C@H](NC(=O)[C@@H]1CCCN1C(=O)[C@H](CCC(=O)[O-])NC(=O)[C@@H](NC(=O)[C@H](Cc1ccccc1)NC(=O)[C@@H]1CCCN1C(=O)[C@@H]([NH3+])Cc1ccc(O)cc1)C(C)C)C(=O)[O-]
- H2O [water]: CHEBI:15377; formula H2O, charge 0; SMILES O
Right side:
- beta-casomorphin-6 [β-casomorphin-6 (human)(1−)]: CHEBI:147391; formula C38H49N6O10, charge -1; SMILES CC(C)[C@H](NC(=O)[C@H](Cc1ccccc1)NC(=O)[C@@H]1CCCN1C(=O)[C@@H]([NH3+])Cc1ccc(O)cc1)C(=O)N[C@@H](CCC(=O)[O-])C(=O)N1CCC[C@H]1C(=O)[O-]
- L-isoleucine [L-isoleucine zwitterion]: CHEBI:58045; formula C6H13NO2, charge 0; SMILES CC[C@H](C)[C@H]([NH3+])C(=O)[O-]
Reaction SMILES (left to right): CC[C@H](C)[C@H](NC(=O)[C@@H]1CCCN1C(=O)[C@H](CCC(=O)[O-])NC(=O)[C@@H](NC(=O)[C@H](CC1=CC=CC=C1)NC(=O)[C@@H]1CCCN1C(=O)[C@@H]([NH3+])CC1=CC=C(O)C=C1)C(C)C)C(=O)[O-].[H]O[H]>>CC(C)[C@H](NC(=O)[C@H](CC1=CC=CC=C1)NC(=O)[C@@H]1CCCN1C(=O)[C@@H]([NH3+])CC1=CC=C(O)C=C1)C(=O)N[C@@H](CCC(=O)[O-])C(=O)N1CCC[C@H]1C(=O)[O-].CC[C@H](C)[C@H]([NH3+])C(=O)[O-]
Status: approved, chemically balanced.

Enzymes curated in Swiss-Prot (1 proteins, 1 organisms):
- Homo sapiens (Human): ACE2, Angiotensin-converting enzyme 2 (Q9BYF1; physiological direction left-to-right; experimental; PMID:11815627)

Literature: PMID:11815627
